# GREGORY_EIN5/ABH1-MUTATION_DN

Organism: Arabidopsis thaliana
Source: PlantGSEA

Arabidopsis primary miRNA transcripts  up-regulated in abh1-1  mutant plants (TableS1 PubmedID:18486559)

MicroRNAs (miRNAs) and small interfering RNAs (siRNAs) are abundant endogenous small RNAs (smRNAs) that control transcript expression through posttranscriptional gene silencing. Here, we show that concomitant loss of XRN4/EIN5, a 5-3 exoribonuclease, and ABH1/CBP80, a subunit of the mRNA cap binding complex, results in Arabidopsis plants manifesting myriad developmental defects. We find that ABH1/CBP80 is necessary to obtain proper mature miRNA levels, which suggests this protein affects the miRNA-mediated RNA silencing pathway. Additionally, we show that XRN4/EIN5 affects the levels of a smRNA class that is processed from both sense and antisense strands of 130 endogenous transcripts that apparently are converted to double-stranded RNA (dsRNA) and subsequently processed. We find that the parent transcripts of these smRNAs accumulate in an uncapped form upon loss of XRN4/EIN5, which suggests that uncapped endogenous transcripts can become smRNA biogenesis substrates. Overall, our results reveal unexpected connections between RNA metabolism and silencing pathways

Genes (19):
- MIR156d (microRNA ath-MIR156d precursor)
- MIR158a (ncRNA)
- MIR159a (ncRNA)
- MIR159b (ncRNA)
- MIR160b (ncRNA)
- MIR160c (ncRNA)
- MIR164b (ncRNA)
- MIR167a (ncRNA)
- MIR168a (ncRNA)
- MIR169a (ncRNA)
- MIR171a (ncRNA)
- MIR171b (ncRNA)
- MIR171c (ncRNA)
- MIR319a (ncRNA)
- MIR319b (ncRNA)
- MIR390a (ncRNA)
- MIR394a (ncRNA)
- MIR396b (ncRNA)
- MIR403 (ncRNA)

Authors: Liming Lai and Xijin Ge
Collection: Literature
